Relation of the studied NAFLD risk alleles to the main pathways in hepatic triglyceride partitioning
NAFLD risk alleles in PNPLA3, TM6SF2, GCKR and LYPLAL1 show divergent metabolic effects. Eeva Sliz, et al. Hum Mol Genet. 2018 Jun 15;27(12):2214-2223. PMC5985737, F3

Relation of the studied NAFLD risk alleles to the main pathways in hepatic triglyceride partitioning. Liver converts carbohydrates to lipids in de novo lipogenesis. Newly synthesized fatty acids enter to the hepatic fatty acid pool which is also supplied by dietary fats and circulating free fatty acids derived mostly from adipose tissue lipolysis or lipoprotein lipase spillover (,). Fatty acids can be partitioned to oxidative pathway or esterified to triglycerides that can be stored in hepatic lipid droplets or used for VLDL production to be secreted from the liver (,). The hepatic fatty acid pool is located upstream from the lipid storage and secretion pathways, and thus abundance in hepatic fatty acids can contribute to both development of fatty liver and increased production of VLDL. In line with this, GCKR rs1260326-T that enhances the lipogenic pathway by providing more substrates for fatty acid biosynthesis () increases risk of fatty liver (,) and raises concentrations of all the apoB containing lipoproteins and lipids in these particles while circulating glucose level is marginally reduced (). LYPLAL1 may be functioning on the same hepatic glucose metabolism and lipogenesis related pathway, as the metabolic effects of GCKR rs1260326-T and LYPLAL1 rs12137855-C are highly similar (). On the contrary, TM6SF2 rs58542926-T impairs the secretory pathway leading to lipid accumulation into the liver () and reduction in levels of circulating lipids and lipoproteins (). PNPLA3 rs738409-G, in turn, enhances triglyceride accumulation to the storage pool by diminishing triglyceride hydrolysis to fatty acids (,), but does not directly contribute to VLDL secretion, and thus conveys no major consequences to circulation ().

Text mining of the figure suggests these Homo sapiens genes: TG, GCKR, LYPLAL1, ATIC, PNPLA3, TM6SF2
Text mining of the figure suggests these Mus musculus genes: fa, Tg, Gckr, Lyplal1, Atic, Pnpla3, Tm6sf2
